dimeric urushiol peroxide (cpd25746) in ModelSEED biochemistry

formula C42H58O5, charge 0, mass 658.0; SMILES C\C=C/C=C/C=C/C(CCCCCCCc1cccc(O)c1O)OC(/C=C/C=C/C=C\C)CCCCCCCc1cccc(O)c1O; InChIKey LHTWOCYDZMMOOG-IVXJDZNUSA-N

MetaCyc CPD-9598

Formed in:
- O2 + 2 3-(8'Z,11' E,13' Z-pentadecatrienyl )catechol => 2 H+ + dimeric urushiol peroxide (rxn22025)
- O2 + 2 3-(8'Z,11' E,13' Z-pentadecatrienyl )catechol => H2O + dimeric urushiol peroxide (rxn43210)
Consumed in:
- 2 H2 + 2 dimeric urushiol peroxide => 2 Urushiol III (rxn28424)